Type: synthetic organic

Targets:
1. KNa1.1 [KCNT1] (channel blocker; pIC50 6.2; human; PMID 38893312)

Ligand: VU0948578